DNAJB3 (Homo sapiens): relations recorded in Comparative Toxicogenomics Database
This database curates links between chemicals and genes. Its gene-to-gene pairs are inferred by rule, often only because both genes are linked to the same chemical, so the cited papers may not show a direct effect.

DNAJB3 is affected by 5-aza-2'-deoxycytidine [PMID 21856257]; 8-Br-cAMP [PMID 22079614]; CGP 52608 [PMID 28238834]; Resveratrol [PMID 23557933]; calcitriol [PMID 21592394]; testosterone [PMID 21592394]; valproic acid [PMID 29154799].
DNAJB3 is in a complex with RORA.